Reaction: CDP + FMN + H(+) = CTP + riboflavin
Mass and charge balanced.
Compounds:
- CDP (MNXM1102191; chebi:58069), C9H12N3O11P2, charge -3, SMILES NC1=NC(=O)N([C@@H]2O[C@H](COP(=O)([O-])OP(=O)([O-])[O-])[C@@H](O)[C@H]2O)C=C1
- FMN (MNXM1364148; chebi:58210), C17H18N4O9P, charge -3, SMILES CC1=C(C)C=C2C(=C1)N=C1C(=O)[N-]C(=O)N=C1N2C[C@H](O)[C@H](O)[C@H](O)COP(=O)([O-])[O-]
- H(+) (MNXM1; mnx:PROTON), H, charge 1, SMILES [H+]
- CTP (MNXM1103718; chebi:37563), C9H12N3O14P3, charge -4, SMILES NC1=NC(=O)N([C@@H]2O[C@H](COP(=O)([O-])OP(=O)([O-])OP(=O)([O-])[O-])[C@@H](O)[C@H]2O)C=C1
- riboflavin (MNXM270; chebi:57986), C17H19N4O6, charge -1, SMILES CC1=C(C)C=C2C(=C1)N=C1C(=O)[N-]C(=O)N=C1N2C[C@H](O)[C@H](O)[C@H](O)CO

The same reaction in each source database:
- MetaCyc: riboflavin + CTP => H+ + FMN + CDP
- Rhea: riboflavin + CTP = CDP + FMN + H(+)

Names: CTP-dependent riboflavin kinase
EC numbers: 2.7.1.161 (CTP-dependent riboflavin kinase)
Source identifiers: MetaCyc RXN-9296, Rhea 25021
MetaNetX MNXR198725
